trichostatin A (part 12 of 20)
Homo sapiens, Comparative Toxicogenomics Database, MeSH C012589

- [NOG protein co-treated with trichostatin A co-treated with dorsomorphin co-treated with 4-(5-benzo(1,3)dioxol-5-yl-4-pyridin-2-yl-1H-imidazol-2-yl)benzamide] results in increased expression of MIA mRNA (PMID 27188386)
- [NOG protein co-treated with trichostatin A co-treated with dorsomorphin co-treated with 4-(5-benzo(1,3)dioxol-5-yl-4-pyridin-2-yl-1H-imidazol-2-yl)benzamide] results in decreased expression of MIAT mRNA (PMID 27188386)
- [NOG protein co-treated with trichostatin A co-treated with dorsomorphin co-treated with 4-(5-benzo(1,3)dioxol-5-yl-4-pyridin-2-yl-1H-imidazol-2-yl)benzamide] results in decreased expression of MICAL1 mRNA (PMID 27188386)
- [NOG protein co-treated with trichostatin A co-treated with dorsomorphin co-treated with 4-(5-benzo(1,3)dioxol-5-yl-4-pyridin-2-yl-1H-imidazol-2-yl)benzamide] results in increased expression of MICALL1 mRNA (PMID 27188386)
- [NOG protein co-treated with trichostatin A co-treated with dorsomorphin co-treated with 4-(5-benzo(1,3)dioxol-5-yl-4-pyridin-2-yl-1H-imidazol-2-yl)benzamide] results in increased expression of MICB mRNA (PMID 27188386)
- [NOG protein co-treated with trichostatin A co-treated with dorsomorphin co-treated with 4-(5-benzo(1,3)dioxol-5-yl-4-pyridin-2-yl-1H-imidazol-2-yl)benzamide] results in decreased expression of MICU3 mRNA (PMID 27188386)
- [NOG protein co-treated with trichostatin A co-treated with dorsomorphin co-treated with 4-(5-benzo(1,3)dioxol-5-yl-4-pyridin-2-yl-1H-imidazol-2-yl)benzamide] results in increased expression of MID1IP1 mRNA (PMID 27188386)
- [NOG protein co-treated with trichostatin A co-treated with dorsomorphin co-treated with 4-(5-benzo(1,3)dioxol-5-yl-4-pyridin-2-yl-1H-imidazol-2-yl)benzamide] results in increased expression of MIDEAS mRNA (PMID 27188386)
- [NOG protein co-treated with trichostatin A co-treated with dorsomorphin co-treated with 4-(5-benzo(1,3)dioxol-5-yl-4-pyridin-2-yl-1H-imidazol-2-yl)benzamide] results in decreased expression of MIDN mRNA (PMID 27188386)
- [NOG protein co-treated with trichostatin A co-treated with dorsomorphin co-treated with 4-(5-benzo(1,3)dioxol-5-yl-4-pyridin-2-yl-1H-imidazol-2-yl)benzamide] results in decreased expression of MIER3 mRNA (PMID 27188386)
- [NOG protein co-treated with trichostatin A co-treated with dorsomorphin co-treated with 4-(5-benzo(1,3)dioxol-5-yl-4-pyridin-2-yl-1H-imidazol-2-yl)benzamide] results in decreased expression of MIR124-2HG mRNA (PMID 27188386)
- Decitabine promotes the reaction [trichostatin A results in increased expression of MIR135B mRNA] (PMID 27570640)
- trichostatin A promotes the reaction [hydroquinone results in increased expression of MIR155 mRNA] (PMID 30448557)
- [NOG protein co-treated with trichostatin A co-treated with dorsomorphin co-treated with 4-(5-benzo(1,3)dioxol-5-yl-4-pyridin-2-yl-1H-imidazol-2-yl)benzamide] results in increased expression of MIR17HG mRNA (PMID 27188386)
- Decitabine promotes the reaction [trichostatin A results in increased expression of MIR196B mRNA] (PMID 27570640)
- [NOG protein co-treated with trichostatin A co-treated with dorsomorphin co-treated with 4-(5-benzo(1,3)dioxol-5-yl-4-pyridin-2-yl-1H-imidazol-2-yl)benzamide] results in increased expression of MIR205HG mRNA (PMID 27188386)
- [NOG protein co-treated with trichostatin A co-treated with dorsomorphin co-treated with 4-(5-benzo(1,3)dioxol-5-yl-4-pyridin-2-yl-1H-imidazol-2-yl)benzamide] results in increased expression of MIR22HG mRNA (PMID 27188386)
- [NOG protein co-treated with trichostatin A co-treated with dorsomorphin co-treated with 4-(5-benzo(1,3)dioxol-5-yl-4-pyridin-2-yl-1H-imidazol-2-yl)benzamide] results in increased expression of MIR30C2 mRNA (PMID 27188386)
- [NOG protein co-treated with trichostatin A co-treated with dorsomorphin co-treated with 4-(5-benzo(1,3)dioxol-5-yl-4-pyridin-2-yl-1H-imidazol-2-yl)benzamide] results in decreased expression of MIS18BP1 mRNA (PMID 27188386)
- [NOG protein co-treated with trichostatin A co-treated with dorsomorphin co-treated with 4-(5-benzo(1,3)dioxol-5-yl-4-pyridin-2-yl-1H-imidazol-2-yl)benzamide] results in increased expression of MITF mRNA (PMID 27188386)
- [NOG protein co-treated with trichostatin A co-treated with dorsomorphin co-treated with 4-(5-benzo(1,3)dioxol-5-yl-4-pyridin-2-yl-1H-imidazol-2-yl)benzamide] results in increased expression of MKLN1 mRNA (PMID 27188386)
- [NOG protein co-treated with trichostatin A co-treated with dorsomorphin co-treated with 4-(5-benzo(1,3)dioxol-5-yl-4-pyridin-2-yl-1H-imidazol-2-yl)benzamide] results in decreased expression of MKRN1 mRNA (PMID 27188386)
- [Decitabine co-treated with trichostatin A] affects the methylation of MLH1 promoter (PMID 18069755)
- trichostatin A promotes the reaction [SOD2 protein results in increased expression of MMP1 mRNA] (PMID 24973648)
- trichostatin A inhibits the reaction [Nickel affects the expression of MMP12 mRNA] (PMID 14575637)
- [Decitabine co-treated with trichostatin A] results in increased expression of MMP13 mRNA (PMID 17891453)
- [NOG protein co-treated with trichostatin A co-treated with dorsomorphin co-treated with 4-(5-benzo(1,3)dioxol-5-yl-4-pyridin-2-yl-1H-imidazol-2-yl)benzamide] results in increased expression of MMP16 mRNA (PMID 27188386)
- [NOG protein co-treated with trichostatin A co-treated with dorsomorphin co-treated with 4-(5-benzo(1,3)dioxol-5-yl-4-pyridin-2-yl-1H-imidazol-2-yl)benzamide] results in increased expression of MMP2 mRNA (PMID 27188386)
- trichostatin A inhibits the reaction [Oxygen deficiency results in increased expression of MMP2 mRNA] (PMID 26509796)
- trichostatin A inhibits the reaction [Oxygen deficiency results in increased expression of MMP2 protein] (PMID 26509796)
- trichostatin A affects the reaction [Arsenic results in decreased expression of MMP3 protein] (PMID 39617304)
- trichostatin A inhibits the reaction [Oxygen deficiency results in increased expression of MMP9 mRNA] (PMID 26509796)
- trichostatin A inhibits the reaction [Oxygen deficiency results in increased expression of MMP9 protein] (PMID 26509796)
- [NOG protein co-treated with trichostatin A co-treated with dorsomorphin co-treated with 4-(5-benzo(1,3)dioxol-5-yl-4-pyridin-2-yl-1H-imidazol-2-yl)benzamide] results in increased expression of MMRN1 mRNA (PMID 27188386)
- [NOG protein co-treated with trichostatin A co-treated with dorsomorphin co-treated with 4-(5-benzo(1,3)dioxol-5-yl-4-pyridin-2-yl-1H-imidazol-2-yl)benzamide] results in decreased expression of MND1 mRNA (PMID 27188386)
- [NOG protein co-treated with trichostatin A co-treated with dorsomorphin co-treated with 4-(5-benzo(1,3)dioxol-5-yl-4-pyridin-2-yl-1H-imidazol-2-yl)benzamide] results in increased expression of MNS1 mRNA (PMID 27188386)
- [NOG protein co-treated with trichostatin A co-treated with dorsomorphin co-treated with 4-(5-benzo(1,3)dioxol-5-yl-4-pyridin-2-yl-1H-imidazol-2-yl)benzamide] results in decreased expression of MOB1A mRNA (PMID 27188386)
- [NOG protein co-treated with trichostatin A co-treated with dorsomorphin co-treated with 4-(5-benzo(1,3)dioxol-5-yl-4-pyridin-2-yl-1H-imidazol-2-yl)benzamide] results in decreased expression of MOB3B mRNA (PMID 27188386)
- [NOG protein co-treated with trichostatin A co-treated with dorsomorphin co-treated with 4-(5-benzo(1,3)dioxol-5-yl-4-pyridin-2-yl-1H-imidazol-2-yl)benzamide] results in decreased expression of MOSMO mRNA (PMID 27188386)
- [NOG protein co-treated with trichostatin A co-treated with dorsomorphin co-treated with 4-(5-benzo(1,3)dioxol-5-yl-4-pyridin-2-yl-1H-imidazol-2-yl)benzamide] results in decreased expression of MOV10 mRNA (PMID 27188386)
- [trichostatin A co-treated with Decitabine] promotes the reaction [hydroquinone results in increased expression of MPL mRNA] (PMID 22245671)
- [Decitabine co-treated with trichostatin A] results in increased expression of MPO mRNA (PMID 17185465)
- [NOG protein co-treated with trichostatin A co-treated with dorsomorphin co-treated with 4-(5-benzo(1,3)dioxol-5-yl-4-pyridin-2-yl-1H-imidazol-2-yl)benzamide] results in increased expression of MPRIP mRNA (PMID 27188386)
- [NOG protein co-treated with trichostatin A co-treated with dorsomorphin co-treated with 4-(5-benzo(1,3)dioxol-5-yl-4-pyridin-2-yl-1H-imidazol-2-yl)benzamide] results in increased expression of MPZ mRNA (PMID 27188386)
- trichostatin A inhibits the reaction [Nickel affects the expression of MRM3 mRNA] (PMID 14575637)
- [NOG protein co-treated with trichostatin A co-treated with dorsomorphin co-treated with 4-(5-benzo(1,3)dioxol-5-yl-4-pyridin-2-yl-1H-imidazol-2-yl)benzamide] results in decreased expression of MRPL50 mRNA (PMID 27188386)
- trichostatin A inhibits the reaction [Nickel affects the expression of MS4A2 mRNA] (PMID 14575637)
- [NOG protein co-treated with trichostatin A co-treated with dorsomorphin co-treated with 4-(5-benzo(1,3)dioxol-5-yl-4-pyridin-2-yl-1H-imidazol-2-yl)benzamide] results in decreased expression of MSANTD3 mRNA (PMID 27188386)
- [NOG protein co-treated with trichostatin A co-treated with dorsomorphin co-treated with 4-(5-benzo(1,3)dioxol-5-yl-4-pyridin-2-yl-1H-imidazol-2-yl)benzamide] results in decreased expression of MSL1 mRNA (PMID 27188386)
- [NOG protein co-treated with trichostatin A co-treated with dorsomorphin co-treated with 4-(5-benzo(1,3)dioxol-5-yl-4-pyridin-2-yl-1H-imidazol-2-yl)benzamide] results in decreased expression of MSL3 mRNA (PMID 27188386)
- [NOG protein co-treated with trichostatin A co-treated with dorsomorphin co-treated with 4-(5-benzo(1,3)dioxol-5-yl-4-pyridin-2-yl-1H-imidazol-2-yl)benzamide] results in decreased expression of MSRB3 mRNA (PMID 27188386)
- [NOG protein co-treated with trichostatin A co-treated with dorsomorphin co-treated with 4-(5-benzo(1,3)dioxol-5-yl-4-pyridin-2-yl-1H-imidazol-2-yl)benzamide] results in decreased expression of MST1L mRNA (PMID 27188386)
- [NOG protein co-treated with trichostatin A co-treated with dorsomorphin co-treated with 4-(5-benzo(1,3)dioxol-5-yl-4-pyridin-2-yl-1H-imidazol-2-yl)benzamide] results in increased expression of MSX1 mRNA (PMID 27188386)
- [NOG protein co-treated with trichostatin A co-treated with dorsomorphin co-treated with 4-(5-benzo(1,3)dioxol-5-yl-4-pyridin-2-yl-1H-imidazol-2-yl)benzamide] results in increased expression of MSX2 mRNA (PMID 27188386)
- [NOG protein co-treated with trichostatin A co-treated with dorsomorphin co-treated with 4-(5-benzo(1,3)dioxol-5-yl-4-pyridin-2-yl-1H-imidazol-2-yl)benzamide] results in increased expression of MTAP mRNA (PMID 27188386)
- [NOG protein co-treated with trichostatin A co-treated with dorsomorphin co-treated with 4-(5-benzo(1,3)dioxol-5-yl-4-pyridin-2-yl-1H-imidazol-2-yl)benzamide] results in increased expression of MTDH mRNA (PMID 27188386)
- [NOG protein co-treated with trichostatin A co-treated with dorsomorphin co-treated with 4-(5-benzo(1,3)dioxol-5-yl-4-pyridin-2-yl-1H-imidazol-2-yl)benzamide] results in increased expression of MTHFD1 mRNA (PMID 27188386)
- [NOG protein co-treated with trichostatin A co-treated with dorsomorphin co-treated with 4-(5-benzo(1,3)dioxol-5-yl-4-pyridin-2-yl-1H-imidazol-2-yl)benzamide] results in increased expression of MTHFD1L mRNA (PMID 27188386)
- [NOG protein co-treated with trichostatin A co-treated with dorsomorphin co-treated with 4-(5-benzo(1,3)dioxol-5-yl-4-pyridin-2-yl-1H-imidazol-2-yl)benzamide] results in increased expression of MTHFD2L mRNA (PMID 27188386)
- trichostatin A inhibits the reaction [Nickel affects the expression of MTTP mRNA] (PMID 14575637)
- [NOG protein co-treated with trichostatin A co-treated with dorsomorphin co-treated with 4-(5-benzo(1,3)dioxol-5-yl-4-pyridin-2-yl-1H-imidazol-2-yl)benzamide] results in decreased expression of MTURN mRNA (PMID 27188386)
- [NOG protein co-treated with trichostatin A co-treated with dorsomorphin co-treated with 4-(5-benzo(1,3)dioxol-5-yl-4-pyridin-2-yl-1H-imidazol-2-yl)benzamide] results in increased expression of MUC15 mRNA (PMID 27188386)
- [Decitabine co-treated with trichostatin A] results in increased expression of MUC4 mRNA (PMID 19127263)
- [NOG protein co-treated with trichostatin A co-treated with dorsomorphin co-treated with 4-(5-benzo(1,3)dioxol-5-yl-4-pyridin-2-yl-1H-imidazol-2-yl)benzamide] results in increased expression of MUC4 mRNA (PMID 27188386)
- [NOG protein co-treated with trichostatin A co-treated with dorsomorphin co-treated with 4-(5-benzo(1,3)dioxol-5-yl-4-pyridin-2-yl-1H-imidazol-2-yl)benzamide] results in increased expression of MUSTN1 mRNA (PMID 27188386)
- trichostatin A inhibits the reaction [Nickel affects the expression of MX1 mRNA] (PMID 14575637)
- [NOG protein co-treated with trichostatin A co-treated with dorsomorphin co-treated with 4-(5-benzo(1,3)dioxol-5-yl-4-pyridin-2-yl-1H-imidazol-2-yl)benzamide] results in decreased expression of MXRA7 mRNA (PMID 27188386)
- [3-deazaneplanocin co-treated with trichostatin A] affects the expression of MYC protein (PMID 18538736)
- [Decitabine co-treated with trichostatin A] results in increased expression of MYC mRNA (PMID 17185465)
- [NOG protein co-treated with trichostatin A co-treated with dorsomorphin co-treated with 4-(5-benzo(1,3)dioxol-5-yl-4-pyridin-2-yl-1H-imidazol-2-yl)benzamide] results in decreased expression of MYC mRNA (PMID 27188386)
- [NOG protein co-treated with trichostatin A co-treated with dorsomorphin co-treated with 4-(5-benzo(1,3)dioxol-5-yl-4-pyridin-2-yl-1H-imidazol-2-yl)benzamide] results in increased expression of MYCBP2 mRNA (PMID 27188386)
- [NOG protein co-treated with trichostatin A co-treated with dorsomorphin co-treated with 4-(5-benzo(1,3)dioxol-5-yl-4-pyridin-2-yl-1H-imidazol-2-yl)benzamide] results in decreased expression of MYCL mRNA (PMID 27188386)
- [NOG protein co-treated with trichostatin A co-treated with dorsomorphin co-treated with 4-(5-benzo(1,3)dioxol-5-yl-4-pyridin-2-yl-1H-imidazol-2-yl)benzamide] results in increased expression of MYCN mRNA (PMID 27188386)
- [NOG protein co-treated with trichostatin A co-treated with dorsomorphin co-treated with 4-(5-benzo(1,3)dioxol-5-yl-4-pyridin-2-yl-1H-imidazol-2-yl)benzamide] results in increased expression of MYCT1 mRNA (PMID 27188386)
- [NOG protein co-treated with trichostatin A co-treated with dorsomorphin co-treated with 4-(5-benzo(1,3)dioxol-5-yl-4-pyridin-2-yl-1H-imidazol-2-yl)benzamide] results in decreased expression of MYEF2 mRNA (PMID 27188386)
- trichostatin A inhibits the reaction [Nickel affects the expression of MYH3 mRNA] (PMID 14575637)
- [NOG protein co-treated with trichostatin A co-treated with dorsomorphin co-treated with 4-(5-benzo(1,3)dioxol-5-yl-4-pyridin-2-yl-1H-imidazol-2-yl)benzamide] results in increased expression of MYLIP mRNA (PMID 27188386)
- [NOG protein co-treated with trichostatin A co-treated with dorsomorphin co-treated with 4-(5-benzo(1,3)dioxol-5-yl-4-pyridin-2-yl-1H-imidazol-2-yl)benzamide] results in decreased expression of MYLK mRNA (PMID 27188386)
- [NOG protein co-treated with trichostatin A co-treated with dorsomorphin co-treated with 4-(5-benzo(1,3)dioxol-5-yl-4-pyridin-2-yl-1H-imidazol-2-yl)benzamide] results in increased expression of MYO10 mRNA (PMID 27188386)
- [NOG protein co-treated with trichostatin A co-treated with dorsomorphin co-treated with 4-(5-benzo(1,3)dioxol-5-yl-4-pyridin-2-yl-1H-imidazol-2-yl)benzamide] results in decreased expression of MYO3B mRNA (PMID 27188386)
- [NOG protein co-treated with trichostatin A co-treated with dorsomorphin co-treated with 4-(5-benzo(1,3)dioxol-5-yl-4-pyridin-2-yl-1H-imidazol-2-yl)benzamide] results in increased expression of MYOF mRNA (PMID 27188386)
- trichostatin A inhibits the reaction [Nickel affects the expression of MYT1L mRNA] (PMID 14575637)
- [NOG protein co-treated with trichostatin A co-treated with dorsomorphin co-treated with 4-(5-benzo(1,3)dioxol-5-yl-4-pyridin-2-yl-1H-imidazol-2-yl)benzamide] results in decreased expression of N4BP1 mRNA (PMID 27188386)
- [NOG protein co-treated with trichostatin A co-treated with dorsomorphin co-treated with 4-(5-benzo(1,3)dioxol-5-yl-4-pyridin-2-yl-1H-imidazol-2-yl)benzamide] results in decreased expression of NAA16 mRNA (PMID 27188386)
- [NOG protein co-treated with trichostatin A co-treated with dorsomorphin co-treated with 4-(5-benzo(1,3)dioxol-5-yl-4-pyridin-2-yl-1H-imidazol-2-yl)benzamide] results in decreased expression of NAALAD2 mRNA (PMID 27188386)
- [NOG protein co-treated with trichostatin A co-treated with dorsomorphin co-treated with 4-(5-benzo(1,3)dioxol-5-yl-4-pyridin-2-yl-1H-imidazol-2-yl)benzamide] results in increased expression of NABP1 mRNA (PMID 27188386)
- Niacinamide promotes the reaction [trichostatin A results in decreased ubiquitination of NABP2 protein] (PMID 26170237)
- Niacinamide promotes the reaction [trichostatin A results in increased acetylation of NABP2 protein] (PMID 26170237)
- trichostatin A promotes the reaction [Niacinamide results in decreased ubiquitination of NABP2 protein] (PMID 26170237)
- trichostatin A promotes the reaction [Niacinamide results in increased acetylation of NABP2 protein] (PMID 26170237)
- trichostatin A inhibits the reaction [Nickel affects the expression of NACA mRNA] (PMID 14575637)
- [NOG protein co-treated with trichostatin A co-treated with dorsomorphin co-treated with 4-(5-benzo(1,3)dioxol-5-yl-4-pyridin-2-yl-1H-imidazol-2-yl)benzamide] results in decreased expression of NADK2 mRNA (PMID 27188386)
- [NOG protein co-treated with trichostatin A co-treated with dorsomorphin co-treated with 4-(5-benzo(1,3)dioxol-5-yl-4-pyridin-2-yl-1H-imidazol-2-yl)benzamide] results in decreased expression of NALF1 mRNA (PMID 27188386)
- [NOG protein co-treated with trichostatin A co-treated with dorsomorphin co-treated with 4-(5-benzo(1,3)dioxol-5-yl-4-pyridin-2-yl-1H-imidazol-2-yl)benzamide] results in increased expression of NANOG mRNA (PMID 27188386)
- [NOG protein co-treated with trichostatin A co-treated with dorsomorphin co-treated with 4-(5-benzo(1,3)dioxol-5-yl-4-pyridin-2-yl-1H-imidazol-2-yl)benzamide] results in decreased expression of NANOS1 mRNA (PMID 27188386)
- [NOG protein co-treated with trichostatin A co-treated with dorsomorphin co-treated with 4-(5-benzo(1,3)dioxol-5-yl-4-pyridin-2-yl-1H-imidazol-2-yl)benzamide] results in increased expression of NANS mRNA (PMID 27188386)
- [NOG protein co-treated with trichostatin A co-treated with dorsomorphin co-treated with 4-(5-benzo(1,3)dioxol-5-yl-4-pyridin-2-yl-1H-imidazol-2-yl)benzamide] results in increased expression of NAP1L5 mRNA (PMID 27188386)
- [trichostatin A co-treated with Benzo(a)pyrene] results in increased expression of NAT2 mRNA (PMID 30439556)
- [NOG protein co-treated with trichostatin A co-treated with dorsomorphin co-treated with 4-(5-benzo(1,3)dioxol-5-yl-4-pyridin-2-yl-1H-imidazol-2-yl)benzamide] results in decreased expression of NAT8L mRNA (PMID 27188386)
- [NOG protein co-treated with trichostatin A co-treated with dorsomorphin co-treated with 4-(5-benzo(1,3)dioxol-5-yl-4-pyridin-2-yl-1H-imidazol-2-yl)benzamide] results in decreased expression of NAV1 mRNA (PMID 27188386)
- [NOG protein co-treated with trichostatin A co-treated with dorsomorphin co-treated with 4-(5-benzo(1,3)dioxol-5-yl-4-pyridin-2-yl-1H-imidazol-2-yl)benzamide] results in increased expression of NAV3 mRNA (PMID 27188386)
- [NOG protein co-treated with trichostatin A co-treated with dorsomorphin co-treated with 4-(5-benzo(1,3)dioxol-5-yl-4-pyridin-2-yl-1H-imidazol-2-yl)benzamide] results in decreased expression of NBPF1 mRNA (PMID 27188386)
- [NOG protein co-treated with trichostatin A co-treated with dorsomorphin co-treated with 4-(5-benzo(1,3)dioxol-5-yl-4-pyridin-2-yl-1H-imidazol-2-yl)benzamide] results in increased expression of NBPF10 mRNA (PMID 27188386)
- [NOG protein co-treated with trichostatin A co-treated with dorsomorphin co-treated with 4-(5-benzo(1,3)dioxol-5-yl-4-pyridin-2-yl-1H-imidazol-2-yl)benzamide] results in decreased expression of NCALD mRNA (PMID 27188386)
- [NOG protein co-treated with trichostatin A co-treated with dorsomorphin co-treated with 4-(5-benzo(1,3)dioxol-5-yl-4-pyridin-2-yl-1H-imidazol-2-yl)benzamide] results in increased expression of NCAM1 mRNA (PMID 27188386)
- [NOG protein co-treated with trichostatin A co-treated with dorsomorphin co-treated with 4-(5-benzo(1,3)dioxol-5-yl-4-pyridin-2-yl-1H-imidazol-2-yl)benzamide] results in decreased expression of NCAN mRNA (PMID 27188386)
- [NOG protein co-treated with trichostatin A co-treated with dorsomorphin co-treated with 4-(5-benzo(1,3)dioxol-5-yl-4-pyridin-2-yl-1H-imidazol-2-yl)benzamide] results in decreased expression of NCAPD2 mRNA (PMID 27188386)
- [NOG protein co-treated with trichostatin A co-treated with dorsomorphin co-treated with 4-(5-benzo(1,3)dioxol-5-yl-4-pyridin-2-yl-1H-imidazol-2-yl)benzamide] results in increased expression of NCBP2 mRNA (PMID 27188386)
- [Decitabine co-treated with trichostatin A] results in increased expression of NCK1 mRNA (PMID 20678512)
- [NOG protein co-treated with trichostatin A co-treated with dorsomorphin co-treated with 4-(5-benzo(1,3)dioxol-5-yl-4-pyridin-2-yl-1H-imidazol-2-yl)benzamide] results in decreased expression of NCOA3 mRNA (PMID 27188386)
- trichostatin A inhibits the reaction [Nickel affects the expression of NCOA4 mRNA] (PMID 14575637)
- [NOG protein co-treated with trichostatin A co-treated with dorsomorphin co-treated with 4-(5-benzo(1,3)dioxol-5-yl-4-pyridin-2-yl-1H-imidazol-2-yl)benzamide] results in increased expression of NCOA7 mRNA (PMID 27188386)
- trichostatin A inhibits the reaction [Nickel affects the expression of NCR1 mRNA] (PMID 14575637)
- [NOG protein co-treated with trichostatin A co-treated with dorsomorphin co-treated with 4-(5-benzo(1,3)dioxol-5-yl-4-pyridin-2-yl-1H-imidazol-2-yl)benzamide] results in decreased expression of NDC80 mRNA (PMID 27188386)
- trichostatin A inhibits the reaction [Nickel affects the expression of NDUFB6 mRNA] (PMID 14575637)
- trichostatin A inhibits the reaction [Nickel affects the expression of NDUFC2 mRNA] (PMID 14575637)
- [NOG protein co-treated with trichostatin A co-treated with dorsomorphin co-treated with 4-(5-benzo(1,3)dioxol-5-yl-4-pyridin-2-yl-1H-imidazol-2-yl)benzamide] results in increased expression of NEAT1 mRNA (PMID 27188386)
- [NOG protein co-treated with trichostatin A co-treated with dorsomorphin co-treated with 4-(5-benzo(1,3)dioxol-5-yl-4-pyridin-2-yl-1H-imidazol-2-yl)benzamide] results in increased expression of NEDD4L mRNA (PMID 27188386)
- [NOG protein co-treated with trichostatin A co-treated with dorsomorphin co-treated with 4-(5-benzo(1,3)dioxol-5-yl-4-pyridin-2-yl-1H-imidazol-2-yl)benzamide] results in increased expression of NEFL mRNA (PMID 27188386)
- [NOG protein co-treated with trichostatin A co-treated with dorsomorphin co-treated with 4-(5-benzo(1,3)dioxol-5-yl-4-pyridin-2-yl-1H-imidazol-2-yl)benzamide] results in decreased expression of NELL2 mRNA (PMID 27188386)
- [NOG protein co-treated with trichostatin A co-treated with dorsomorphin co-treated with 4-(5-benzo(1,3)dioxol-5-yl-4-pyridin-2-yl-1H-imidazol-2-yl)benzamide] results in decreased expression of NES mRNA (PMID 27188386)
- [NOG protein co-treated with trichostatin A co-treated with dorsomorphin co-treated with 4-(5-benzo(1,3)dioxol-5-yl-4-pyridin-2-yl-1H-imidazol-2-yl)benzamide] results in decreased expression of NEURL1B mRNA (PMID 27188386)
- [NOG protein co-treated with trichostatin A co-treated with dorsomorphin co-treated with 4-(5-benzo(1,3)dioxol-5-yl-4-pyridin-2-yl-1H-imidazol-2-yl)benzamide] results in decreased expression of NEXMIF mRNA (PMID 27188386)
- [NOG protein co-treated with trichostatin A co-treated with dorsomorphin co-treated with 4-(5-benzo(1,3)dioxol-5-yl-4-pyridin-2-yl-1H-imidazol-2-yl)benzamide] results in decreased expression of NF1 mRNA (PMID 27188386)
- [NOG protein co-treated with trichostatin A co-treated with dorsomorphin co-treated with 4-(5-benzo(1,3)dioxol-5-yl-4-pyridin-2-yl-1H-imidazol-2-yl)benzamide] results in increased expression of NFAT5 mRNA (PMID 27188386)
- [NOG protein co-treated with trichostatin A co-treated with dorsomorphin co-treated with 4-(5-benzo(1,3)dioxol-5-yl-4-pyridin-2-yl-1H-imidazol-2-yl)benzamide] results in decreased expression of NFATC4 mRNA (PMID 27188386)
- [NOG protein co-treated with trichostatin A co-treated with dorsomorphin co-treated with 4-(5-benzo(1,3)dioxol-5-yl-4-pyridin-2-yl-1H-imidazol-2-yl)benzamide] results in increased expression of NFE2L2 mRNA (PMID 27188386)
- [NOG protein co-treated with trichostatin A co-treated with dorsomorphin co-treated with 4-(5-benzo(1,3)dioxol-5-yl-4-pyridin-2-yl-1H-imidazol-2-yl)benzamide] results in decreased expression of NFYB mRNA (PMID 27188386)
- trichostatin A inhibits the reaction [Clioquinol inhibits the reaction [NGF protein results in increased phosphorylation of NTRK1 protein]] (PMID 25758465)
- [NOG protein co-treated with trichostatin A co-treated with dorsomorphin co-treated with 4-(5-benzo(1,3)dioxol-5-yl-4-pyridin-2-yl-1H-imidazol-2-yl)benzamide] results in increased expression of NGFR mRNA (PMID 27188386)
- [NOG protein co-treated with trichostatin A co-treated with dorsomorphin co-treated with 4-(5-benzo(1,3)dioxol-5-yl-4-pyridin-2-yl-1H-imidazol-2-yl)benzamide] results in increased expression of NID1 mRNA (PMID 27188386)
- [NOG protein co-treated with trichostatin A co-treated with dorsomorphin co-treated with 4-(5-benzo(1,3)dioxol-5-yl-4-pyridin-2-yl-1H-imidazol-2-yl)benzamide] results in increased expression of NIFK mRNA (PMID 27188386)
- [NOG protein co-treated with trichostatin A co-treated with dorsomorphin co-treated with 4-(5-benzo(1,3)dioxol-5-yl-4-pyridin-2-yl-1H-imidazol-2-yl)benzamide] results in decreased expression of NIN mRNA (PMID 27188386)
- [NOG protein co-treated with trichostatin A co-treated with dorsomorphin co-treated with 4-(5-benzo(1,3)dioxol-5-yl-4-pyridin-2-yl-1H-imidazol-2-yl)benzamide] results in decreased expression of NIPA1 mRNA (PMID 27188386)
- [NOG protein co-treated with trichostatin A co-treated with dorsomorphin co-treated with 4-(5-benzo(1,3)dioxol-5-yl-4-pyridin-2-yl-1H-imidazol-2-yl)benzamide] results in decreased expression of NIPBL mRNA (PMID 27188386)
- [NOG protein co-treated with trichostatin A co-treated with dorsomorphin co-treated with 4-(5-benzo(1,3)dioxol-5-yl-4-pyridin-2-yl-1H-imidazol-2-yl)benzamide] results in decreased expression of NIPSNAP1 mRNA (PMID 27188386)
- [NOG protein co-treated with trichostatin A co-treated with dorsomorphin co-treated with 4-(5-benzo(1,3)dioxol-5-yl-4-pyridin-2-yl-1H-imidazol-2-yl)benzamide] results in decreased expression of NKAIN3 mRNA (PMID 27188386)
- [NOG protein co-treated with trichostatin A co-treated with dorsomorphin co-treated with 4-(5-benzo(1,3)dioxol-5-yl-4-pyridin-2-yl-1H-imidazol-2-yl)benzamide] results in decreased expression of NKAIN4 mRNA (PMID 27188386)
- [NOG protein co-treated with trichostatin A co-treated with dorsomorphin co-treated with 4-(5-benzo(1,3)dioxol-5-yl-4-pyridin-2-yl-1H-imidazol-2-yl)benzamide] results in increased expression of NKD1 mRNA (PMID 27188386)
- [NOG protein co-treated with trichostatin A co-treated with dorsomorphin co-treated with 4-(5-benzo(1,3)dioxol-5-yl-4-pyridin-2-yl-1H-imidazol-2-yl)benzamide] results in decreased expression of NKIRAS1 mRNA (PMID 27188386)
- [NOG protein co-treated with trichostatin A co-treated with dorsomorphin co-treated with 4-(5-benzo(1,3)dioxol-5-yl-4-pyridin-2-yl-1H-imidazol-2-yl)benzamide] results in decreased expression of NLGN1 mRNA (PMID 27188386)
- [NOG protein co-treated with trichostatin A co-treated with dorsomorphin co-treated with 4-(5-benzo(1,3)dioxol-5-yl-4-pyridin-2-yl-1H-imidazol-2-yl)benzamide] results in decreased expression of NLGN3 mRNA (PMID 27188386)
- [NOG protein co-treated with trichostatin A co-treated with dorsomorphin co-treated with 4-(5-benzo(1,3)dioxol-5-yl-4-pyridin-2-yl-1H-imidazol-2-yl)benzamide] results in increased expression of NLN mRNA (PMID 27188386)
- [NOG protein co-treated with trichostatin A co-treated with dorsomorphin co-treated with 4-(5-benzo(1,3)dioxol-5-yl-4-pyridin-2-yl-1H-imidazol-2-yl)benzamide] results in increased expression of NME1 mRNA (PMID 27188386)
- [NOG protein co-treated with trichostatin A co-treated with dorsomorphin co-treated with 4-(5-benzo(1,3)dioxol-5-yl-4-pyridin-2-yl-1H-imidazol-2-yl)benzamide] results in increased expression of NME8 mRNA (PMID 27188386)
- [NOG protein co-treated with trichostatin A co-treated with dorsomorphin co-treated with 4-(5-benzo(1,3)dioxol-5-yl-4-pyridin-2-yl-1H-imidazol-2-yl)benzamide] results in increased expression of NMI mRNA (PMID 27188386)
- [NOG protein co-treated with trichostatin A co-treated with dorsomorphin co-treated with 4-(5-benzo(1,3)dioxol-5-yl-4-pyridin-2-yl-1H-imidazol-2-yl)benzamide] results in increased expression of NMNAT2 mRNA (PMID 27188386)
- [NOG protein co-treated with trichostatin A co-treated with dorsomorphin co-treated with 4-(5-benzo(1,3)dioxol-5-yl-4-pyridin-2-yl-1H-imidazol-2-yl)benzamide] results in decreased expression of NNT-AS1 mRNA (PMID 27188386)
- [NOG protein co-treated with trichostatin A co-treated with dorsomorphin co-treated with 4-(5-benzo(1,3)dioxol-5-yl-4-pyridin-2-yl-1H-imidazol-2-yl)benzamide] affects the expression of SCAF4 mRNA (PMID 27188386)
- [NOG protein co-treated with trichostatin A co-treated with dorsomorphin co-treated with 4-(5-benzo(1,3)dioxol-5-yl-4-pyridin-2-yl-1H-imidazol-2-yl)benzamide] affects the expression of SLAIN2 mRNA (PMID 27188386)
